A compound

Properties:
* Formula: C29H35O17
* Exact mass: 655.1874
* Mol weight: 655.58

Classification:
* Lipids > PK  Polyketides > PK12 Flavonoids > PK1201 Anthocyanidins
* Phytochemical compounds > Flavonoids > Flavonoids > Anthocyanidins and anthocyanins
* Glycosides > O-glycosides > Anthocyanin glycosides > Glycosylated delphinidin
* Dietary phytochemicals [br08012.html] > Flavonoids

This compound is Malvin.
KEGG compound C08718
Also called: Malvidin-3,5-diglucoside

Cross-references:
* CAS: 16727-30-3
* PubChem: 10911
* KNApSAcK: C00002384
* NIKKAJI: J294.526F
